Tricarboxylic acid cycle in Polaromonas naphthalenivorans (strain CJ2)

Class: Carbohydrate metabolism

Sub-pathway: succinate from succinyl-CoA (ligase route)
Step 1 of 1: Succinate--CoA ligase [ADP-forming] subunit beta, gene sucC (Pnap_3953), UniProt A1VUC0, EC 6.2.1.5
  succinyl-CoA + ADP + phosphate => succinate + ATP + CoA [RHEA:17661]
  succinyl-CoA + GDP + phosphate => GTP + succinate + CoA [RHEA:22120]
  Cofactors: Mg(2+)
  Evidence for the pathway: by sequence model
